Reaction: nitrite (MNXM107) + 3 NADH (MNXM10) + 5 H(+) (MNXM1) = NH4(+) (MNXM729302) + 3 NAD(+) (MNXM8) + 2 H2O (WATER)
Mass and charge balanced.
Compounds:
- nitrite (MNXM107; chebi:16301), NO2, charge -1, SMILES O=N[O-]
- NADH (MNXM10; chebi:57945), C21H27N7O14P2, charge -2, SMILES NC(=O)C1=CN([C@@H]2O[C@H](COP(=O)([O-])OP(=O)([O-])OC[C@H]3O[C@@H](N4C=NC5=C4N=CN=C5N)[C@H](O)[C@@H]3O)[C@@H](O)[C@H]2O)C=CC1
- H(+) (MNXM1; mnx:PROTON), H, charge 1, SMILES [H+]
- NH4(+) (MNXM729302; chebi:28938), H4N, charge 1, SMILES [H][N+]([H])([H])[H]
- NAD(+) (MNXM8; chebi:57540), C21H26N7O14P2, charge -1, SMILES NC(=O)C1=CC=C[N+]([C@@H]2O[C@H](COP(=O)([O-])OP(=O)([O-])OC[C@H]3O[C@@H](N4C=NC5=C4N=CN=C5N)[C@H](O)[C@@H]3O)[C@@H](O)[C@H]2O)=C1
- H2O (WATER; mnx:WATER), H2O, charge 0, SMILES [H]O[H]

The same reaction in each source database:
- BiGG: 2 H2O H2O + 3 Nicotinamide adenine dinucleotide + Ammonium = 5 H+ + 3 Nicotinamide adenine dinucleotide - reduced + Nitrite
- KEGG: Ammonia + 3 NAD+ + 2 H2O <=> Nitrite + 3 NADH + 3 H+
- MetaCyc: ammonium + 2 H2O + 3 NAD+ <= nitrite + 3 NADH + 5 H+
- Rhea: NH4(+) + 3 NAD(+) + 2 H2O = nitrite + 3 NADH + 5 H(+)
- ModelSEED: 2 H2O + 3 NAD + NH3 = 3 NADH + 4 H+ + Nitrite
- ModelSEED: 2 H2O + 3 NAD + NH4+ = 3 NADH + 4 H+ + Nitrite
- VMH: 5 h + 3 Nicotinamide adenine dinucleotide - reduced + Nitrite => 2 Water + 3 Nicotinamide adenine dinucleotide + Ammonium

Names: Nitrite Reductase (NADH); Nitrite Reductase(NADH),mitochondrial; ammonia:NAD+ oxidoreductase; NIRBD-RXN.c; Nitrite reductase (NAD(P)H); nitrite Reductase (NADH); nitrite reductase (nad(p)h); nitrite reductase (NADH); nitrite reductase [NAD(P)H]
EC numbers: 1.6.6.-; 1.7.1.15 (nitrite reductase (NADH)); 1.7.1.4 (nitrite reductase [NAD(P)H])
Source identifiers: BiGG NTRIR2x, BiGG NTRIR2xm, KEGG R00787, MetaCyc RXN-13854, Rhea 24628, ModelSEED rxn00568, ModelSEED rxn43219, VMH NTRIR2x
MetaNetX MNXR145811
